A drug

Properties:
- Formula: C26H32N6O
- Exact mass: 444.2638
- Mol weight: 444.57

Efficacy:
- Anti-inflammatory

The drug described above: Afimetoran (USAN)
KEGG drug D11908

Comment:
- Treatment of lupus

Cross-references:
- CAS: 2171019-55-7
- PubChem: 497620321
